Saccharomyces cerevisiae S288C: enzymatic reactions outside pathways, EC 3.1

Source: YeastCyc

Reactions:
- β-nicotinate D-ribonucleotide + H2O => β-D-ribosylnicotinate + phosphate (EC 3.1.3.5; RXN-14227)
   enzyme: IMP 5'-nucleotidase, encoded by ISN1 (YOR155C)
- dihomo γ-linolenoyl-CoA + H2O => di-homo-γ-linolenate + coenzyme A + H+ (EC 3.1.2.2; RXN-13435)
   enzyme: acyl-CoA thioesterase, encoded by TES1 (YJR019C)
- (5Z,8Z,11Z,14Z,17Z)-icosapentaenoyl-CoA + H2O => (5Z,8Z,11Z,14Z,17Z)-icosapentaenoate + coenzyme A + H+ (EC 3.1.2.2; RXN-13430)
   enzyme: acyl-CoA thioesterase, encoded by TES1 (YJR019C)
- a 1-phosphatidyl-1D-myo-inositol 4-phosphate + H2O => a 1,2-diacyl-sn-glycerol + D-myo-inositol (1,4)-bisphosphate + H+ (EC 3.1.4.11; RXN-13334)
   enzyme: phosphoinositide-specific phospholipase C, encoded by PLC1 (YPL268W)
- phosphatidylglycerolphosphate (1-oleoyl, 2-palmitoyl) + H2O => 1-oleoyl-2-palmitoyl-phosphatidylglycerol + phosphate (EC 3.1.3.27; RXN-13313)
   enzyme: phosphatidylglycerophosphatase, encoded by GEP4 (YHR100C)
- a dietary all-trans-retinyl ester + H2O => all-trans-retinol + a fatty acid + H+ (EC 3.1.1.3; RXN-12579)
   enzyme: triacylglycerol lipase, encoded by LDH1 (YBR204C)
   enzyme: triglyceride lipase, encoded by LPX1 (YOR084W), TGL2 (YDR058C)
   enzyme: bifunctional triglyceride lipase/lysophosphatidylethanolamine acyltransferase, encoded by TGL3 (YMR313C)
   enzyme: TriacylGlycerol Lipase, encoded by TGL5 (YOR081C)
- tributyrin + H2O => H+ + 1,2-dibutyrin + butanoate (EC 3.1.1.3; RXN-12086)
   enzyme: triglyceride lipase, encoded by TGL2 (YDR058C), LPX1 (YOR084W)
   enzyme: triacylglycerol lipase, encoded by LDH1 (YBR204C)
   enzyme: bifunctional triglyceride lipase/lysophosphatidylethanolamine acyltransferase, encoded by TGL3 (YMR313C)
   enzyme: TriacylGlycerol Lipase, encoded by TGL5 (YOR081C)
   enzyme: phospholipase A2, encoded by TGL4 (YKR089C)
- a [protein]-L-tyrosine phosphate + H2O => a [protein]-L-tyrosine + phosphate (EC 3.1.3.48; PROTEIN-TYROSINE-PHOSPHATASE-RXN)
   enzyme: protein tyrosine phosphatase, encoded by PTP2 (YOR208W), PPS1 (YBR276C)
   enzyme: protein-tyrosine-phosphatase, encoded by PHO8 (YDR481C), PTP3 (YER075C)
   enzyme: Unknown, encoded by LTP1 (YPR073C)
   enzyme: Multicopy Suppressor of GPA1, encoded by MSG5 (YNL053W)
   enzyme: Stress-inducible Dual specificity Phosphatase, encoded by SDP1 (YIL113W)
   enzyme: Yeast vaccinia virus VH1 Homolog, encoded by YVH1 (YIR026C)
   enzyme: Cell Division Cycle, encoded by CDC14 (YFR028C)
   enzyme: Protein Tyrosine Phosphatase, encoded by PTP1 (YDL230W)
   enzyme: Oxidant-induced Cell-cycle Arrest, encoded by OCA6 (YDR067C)
- H2O + a [protein]-L-glutamate-O5-methyl-ester => a [protein]-α-L-glutamate + methanol + H+ (EC 3.1.1.61; MCPMETEST-RXN)
   enzyme: protein-glutamate methylesterase, encoded by PPE1 (YHR075C)
- 1D-myo-inositol 4-monophosphate + H2O => myo-inositol + phosphate (EC 3.1.3.25; RXN-10952)
   enzyme: 1D-myo-inositol 4-monophosphate phosphatase, encoded by INM1 (YHR046C)
   enzyme: INositol Monophosphatase, encoded by INM2 (YDR287W)
- a myo-inositol monophosphate + H2O => myo-inositol + phosphate (EC 3.1.3.25; RXN-10949)
   enzyme: inositol-phosphate phosphatase, encoded by INM1 (YHR046C)
   enzyme: INositol Monophosphatase, encoded by INM2 (YDR287W)
- a 1-phosphatidyl-1D-myo-inositol 3,4-bisphosphate + H2O => a 1-phosphatidyl-1D-myo-inositol 4-phosphate + phosphate (EC 3.1.3.67; RXN-10947)
   enzyme: TEnsin-like Phosphatase, encoded by TEP1 (YNL128W)
- a [protein] (L-serine/L-threonine) phosphate + H2O => a [protein]-(L-serine/L-threonine) + phosphate (EC 3.1.3.16; 3.1.3.16-RXN)
   enzyme: protein serine/threonine phosphatase, encoded by PPZ2 (YDR436W), FCP1 (YMR277W), PTC1 (YDL006W), PTC6 (YCR079W), PTC3 (YBL056W), PTC4 (YBR125C)
   enzyme: serine/threonine protein phosphatase, encoded by PTC7 (YHR076W)
   enzyme: protein-serine/threonine phosphatase, encoded by RTR2 (YDR066C), DCR2 (YLR361C), PPQ1 (YPL179W), PTC5 (YOR090C), PPG1 (YNR032W), PPZ1 (YML016C), PPT1 (YGR123C), PTC2 (YER089C)
   enzyme: CalModulin binding Protein, gene not recorded (protein CPX-590)
   enzyme: CalciNeurin A, gene not recorded (protein CPX-588)
- a palmitoylated protein + H2O => palmitate + a protein (EC 3.1.2.22; 3.1.2.22-RXN)
   enzyme: palmitoyl-(protein) hydrolase, encoded by YLR118C
- L(or D)-O-phosphoserine + H2O + H+ => D-or-L-serine + phosphate (EC 3.1.3.3; PSERPHOSPHA-RXN)
   enzyme: phosphoserine phosphatase, encoded by SER2 (YGR208W)
- a 3'-phosphopolynucleotide + H2O => a polynucleotide without a 3'-phosphate + phosphate (EC 3.1.3.32; POLYNUCLEOTIDE-3-PHOSPHATASE-RXN)
   enzyme: polynucleotide 3'-phosphatase, encoded by TPP1 (YMR156C)
- a 1-phosphatidyl-1D-myo-inositol 3-phosphate + H2O => a 1-phosphatidyl-1D-myo-inositol + phosphate (EC 3.1.3.64; PHOSPHATIDYLINOSITOL-3-PHOSPHATASE-RXN)
   enzyme: phosphatidylinositol-3-phosphatase, encoded by YMR1 (YJR110W)
- H2O + a steryl-ester => a fatty acid + a sterol + H+ (EC 3.1.1.13; STEROL-ESTERASE-RXN)
   enzyme: triglyceride lipase, encoded by TGL2 (YDR058C), LPX1 (YOR084W)
   enzyme: bifunctional triglyceride lipase/lysophosphatidylethanolamine acyltransferase, encoded by TGL3 (YMR313C)
   enzyme: sterol esterase, encoded by YEH2 (YLR020C), YEH1 (YLL012W)
   enzyme: TriGlyceride Lipase, encoded by TGL1 (YKL140W)
- H2O + D-sedoheptulose-1,7-bisphosphate => D-sedoheptulose 7-phosphate + phosphate (EC 3.1.3.37; SEDOHEPTULOSE-BISPHOSPHATASE-RXN)
   enzyme: SedoHeptulose 1,7-Bisphosphatase, encoded by SHB17 (YKR043C)
- a 2-lysophosphatidate + H2O => a 1-acyl-sn-glycerol + phosphate (EC 3.1.3.106; RXNQT-4375)
   enzyme: lysophosphatidate phosphatase, encoded by PHM8 (YER037W); cofactors: Mg2+; evidence: experimental, PMID 18234677
- a 2-lysophosphatidylcholine + H2O => a carboxylate + sn-glycero-3-phosphocholine + H+ (EC 3.1.1.5; LYSOPHOSPHOLIPASE-RXN)
   enzyme: phospholipase B, encoded by SPO1 (YNL012W), PLB3 (YOL011W), PLB2 (YMR006C), PLB1 (YMR008C)
   enzyme: Neuropathy Target Esterase, encoded by NTE1 (YML059C)
- a tRNA precursor with a 5' extension + H2O => an uncharged tRNA + a tRNA fragment (EC 3.1.26.5; RXN0-6480)
   enzyme: ribonuclease P, gene not recorded (protein CPX-1873)
- H2O + 1D-myo-inositol 1-monophosphate => myo-inositol + phosphate (EC 3.1.3.25; RXN0-5408)
   enzyme: 1D-myo-inositol 1-monophosphate phosphatase, encoded by INM1 (YHR046C)
- a double stranded DNA + n H2O => n+1 5'-phosphooligonucleotide (EC 3.1.11.5; RXN0-2605)
   enzyme: exodeoxyribonuclease V, encoded by EXO5 (YBR163W)
- 2,5-dichloro-trans-dienelactone + H2O => 2,5-dichloromaleylacetate + H+ (EC 3.1.1.45; RXN-9890)
   enzyme: carboxymethylenebutenolidase, encoded by YDL086W
- 5-chloro-trans-dienelactone + H2O => 5-chloromaleylacetate + H+ (EC 3.1.1.45; RXN-9887)
   enzyme: carboxymethylenebutenolidase, encoded by YDL086W
- trans-dienelactone + H2O => H+ + 2-maleylacetate (EC 3.1.1.45; RXN-9868)
   enzyme: dienelactone hydrolase, encoded by YDL086W
- 2-chloro-cis-dienelactone + H2O => H+ + 2-chloromaleylacetate (EC 3.1.1.45; RXN-9857)
   enzyme: carboxymethylenebutenolidase, encoded by YDL086W
- ethylphosphate + H2O => phosphate + ethanol (EC 3.1.3.1; RXN-8748)
   enzyme: ethylphosphate phosphatase, encoded by PHO8 (YDR481C)
- 2-chloro-trans-dienelactone + H2O => 2-chloromaleylacetate + H+ (EC 3.1.1.45; DIENELACHYDRO-RXN)
   enzyme: carboxymethylenebutenolidase, encoded by YDL086W
- S-(2-hydroxyacyl)glutathione + H2O => glutathione + a 2-hydroxy carboxylate + H+ (EC 3.1.2.6; RXN-7919)
   enzyme: hydroxyacylglutathione hydrolase, encoded by GLO2 (YDR272W)
   enzyme: glyoxylase-II, encoded by GLO4 (YOR040W)
- H2O + cis-dienelactone => H+ + 2-maleylacetate (EC 3.1.1.45; CARBOXYMETHYLENEBUTENOLIDASE-RXN)
   enzyme: dienelactone hydrolase, encoded by YDL086W
- a carboxylic ester + H2O => an alcohol + a carboxylate + H+ (EC 3.1.1.1; CARBOXYLESTERASE-RXN)
   enzyme: carboxylic ester hydrolase, encoded by CLD1 (YGR110W)
   enzyme: putative carboxylic ester hydrolase, encoded by SPO1 (YNL012W), YOR022C
- β-nicotinamide D-ribonucleotide + H2O => 1-(β-D ribofuranosyl)nicotinamide + phosphate (EC 3.1.3.5; RXN-5841)
   enzyme: β-nicotinamide D-ribonucleotide phosphatase, encoded by PHO8 (YDR481C)
   enzyme: IMP 5'-nucleotidase, encoded by ISN1 (YOR155C)
- NADP+ + H2O => NAD+ + phosphate (EC 3.1.3.108; RXN-5822)
   enzyme: putative acid phosphatase, encoded by DIA3 (YDL024C)
   enzyme: acid phosphatase, encoded by PHO12 (YHR215W), PHO11 (YAR071W)
   enzyme: NADP+ phosphatase, encoded by PHO8 (YDR481C)
   enzyme: acid phosphatase phoE, encoded by PHO5 (YBR093C)
   enzyme: acid phosphatase phoC, encoded by PHO3 (YBR092C)
- H2O + an N-modified aminoacyl-[tRNA] => an uncharged tRNA + an N-modified amino acid + H+ (EC 3.1.1.29; AMINOCYL-TRNA-HYDROLASE-RXN)
   enzyme: peptidyl-tRNA hydrolase, encoded by PTH1 (YHR189W), PTH2 (YBL057C)
- a phosphate monoester + H2O => an alcohol + phosphate (EC 3.1.3.1; ALKAPHOSPHA-RXN)
   enzyme: alkaline phosphatase, encoded by PHO8 (YDR481C); evidence: experimental, PMID 16484724
- an acyl-CoA + H2O => coenzyme A + a carboxylate + H+ (EC 3.1.2.20; ACYL-COA-HYDROLASE-RXN)
   enzyme: acyl-CoA thioesterase, encoded by TES1 (YJR019C)
   enzyme: acyl-CoA thioesterase, encoded by ATF1 (YOR377W); evidence: experimental, PMID 28160314
- H2O + acetyl-CoA => H+ + acetate + coenzyme A (EC 3.1.2.1; ACETYL-COA-HYDROLASE-RXN)
   enzyme: acetyl-CoA hydrolase, encoded by ACH1 (YBL015W); evidence: experimental, PMID 1970569
- 4-nitrophenyl phosphate + H2O => 4-nitrophenol + phosphate + H+ (EC 3.1.3.41; 4-NITROPHENYLPHOSPHATASE-RXN)
   enzyme: p-nitrophenyl phosphatase, encoded by PHO13 (YDL236W)
- H2O + adenosine 3',5'-bisphosphate => phosphate + AMP (EC 3.1.3.7; 325-BISPHOSPHATE-NUCLEOTIDASE-RXN)
   enzyme: 3'(2')5'-bisphosphate nucleotidase, encoded by MET22 (YOL064C)
- a ribonucleoside 2',3'-cyclic phosphate + H2O => a ribonucleoside 2'-phosphate + H+ (EC 3.1.4.37; 3.1.4.37-RXN)
   enzyme: 2',3'-cyclic-nucleotide 3'-phosphodiesterase, encoded by CPD1 (YGR247W); evidence: experimental, PMID 10734185. Note: Km values for adenosine 2',3'-cyclic monophosphate, cytidine 2',3'-cyclic monophosphate, guanosine 2',3'-cyclic monophosphate and uridine 2'3'-cyclic monophosphate were 4.97, 12.18, 14.29 and 8.91 mM, respectively [PMID 10734185].
- a nucleoside cyclic 3',5'-monophosphate + H2O => a nucleoside 5'-monophosphate + H+ (EC 3.1.4.17; 3.1.4.17-RXN)
   enzyme: high affinity cAMP phosphodiesterase, encoded by PDE2 (YOR360C)
   enzyme: 3',5'-cyclic-nucleotide phosphodiesterase, low affinity, encoded by PDE1 (YGL248W)
- a 1-palmitoyl-2-acyl-sn-glycerol 3-phosphate + H2O => a 1-palmitoyl-2-acyl-sn-glycerol + phosphate (EC 3.1.3.4; RXN-20566)
   enzyme: bifunctional diacylglycerol diphosphate phosphatase/phosphatidate phosphatase, encoded by DPP1 (YDR284C)
   enzyme: phosphatidate phosphatase, encoded by APP1 (YNL094W)
- H2O + 2-deoxy-D-glucose 6-phosphate => 2-deoxy-D-glucose + phosphate (EC 3.1.3.68; 3.1.3.68-RXN)
   enzyme: 2-deoxyglucose-6-phosphatase, encoded by DOG2 (YHR043C), DOG1 (YHR044C)
- 1-phosphatidyl-1D-myo-inositol 3,4,5-trisphosphate + H2O => a 1-phosphatidyl-1D-myo-inositol 4,5-bisphosphate + phosphate (EC 3.1.3.67; 3.1.3.67-RXN)
   enzyme: TEnsin-like Phosphatase, encoded by TEP1 (YNL128W)
- a phosphatidylserine + H2O => a 1-lysophosphatidylserine + a fatty acid + H+ (EC 3.1.1.111; RXN-20542)
   enzyme: phosphatidylserine sn-1 acylhydrolase, encoded by ATG15 (YCR068W); evidence: experimental, PMID 27543826
- a 1-acyl-2-arachidonoyl-sn-glycerol 3-phosphate + H2O => an 1-acyl-2-arachidonoyl-sn-glycerol + phosphate (EC 3.1.3.4; RXN-20535)
   enzyme: bifunctional diacylglycerol diphosphate phosphatase/phosphatidate phosphatase, encoded by DPP1 (YDR284C)
   enzyme: phosphatidate phosphatase, encoded by APP1 (YNL094W)
- H2O + D-myo-inositol (1,4,5)-trisphosphate => D-myo-inositol (1,4)-bisphosphate + phosphate (EC 3.1.3.56; 3.1.3.56-RXN)
   enzyme: inositol polyphosphate 5-phosphatase, encoded by INP54 (YOL065C), INP53 (YOR109W), INP52 (YNL106C)
   enzyme: phosphatidylinositol 4,5-bisphosphate 5-phosphatase, encoded by INP51 (YIL002C)
- a 1-acyl-2-arachidonoyl-phosphatidylcholine + H2O => a 1-acyl-2-arachidonoyl-sn-glycerol 3-phosphate + choline + H+ (EC 3.1.4.4; RXN-20531)
   enzyme: phospholipase D, encoded by SPO14 (YKR031C)
- a tRNA precursor with a 5' extension and a short 3' extension + H2O => a tRNA precursor with a short 3' extension + a tRNA fragment (EC 3.1.26.5; 3.1.26.5-RXN)
   enzyme: ribonuclease P, gene not recorded (protein CPX-1294)
- RNase III mRNA processing substrate + 2 H2O => RNase III processing product mRNA + 2 mRNA fragment (EC 3.1.26.3; 3.1.26.3-RXN)
   enzyme: ribonuclease III, encoded by RNT1 (YMR239C)
- a tRNA precursor + H2O => mature tRNA + a single-stranded oligoribonucleotide (EC 3.1.26.11; 3.1.26.11-RXN)
   enzyme: tRNase Z, encoded by TRZ1 (YKR079C)
- a mRNA with poly(A) tail + n H2O => an mRNA + n AMP (EC 3.1.13.4; 3.1.13.4-RXN)
   enzyme: poly(A)-specific ribonuclease, gene not recorded (protein CPX-1800)
   enzyme: Poly(A)-binding protein-dependent poly(A) riboNuclease, gene not recorded (protein CPX-3294)
- a [DNA]-3'-hydroxyl + H2O => a [DNA]-3'-hydroxyl + a 2'-deoxyribonucleoside 5'-monophosphate (EC 3.1.11.2; 3.1.11.2-RXN)
   enzyme: RADiation sensitive, gene not recorded (protein CPX-1806)
- a 1-arachidonoyl-2-acyl-sn-glycerol 3-phosphate + H2O => a 1-arachidonoyl-2-acyl-sn-glycerol + phosphate (EC 3.1.3.4; RXN-20514)
   enzyme: bifunctional diacylglycerol diphosphate phosphatase/phosphatidate phosphatase, encoded by DPP1 (YDR284C)
   enzyme: phosphatidate phosphatase, encoded by APP1 (YNL094W)
- a 1-acyl-sn-glycerol + H2O => glycerol + a fatty acid + H+ (EC 3.1.1.23; 3.1.1.23-RXN)
   enzyme: monoacylglycerol lipase, encoded by MGL2 (YMR210W); Km a 1-acyl-sn-glycerol 25.89 µM; evidence: experimental, PMID 26991558. Note: The kinetic parameters are for 1-palmitoyl-sn-glycerol as substrate which showed the relatively highest activity. The enzyme was active over a broad pH range [PMID 26991558]
   enzyme: monoacylglycerol lipase, encoded by YJU3 (YKL094W); evidence: experimental, PMID 10515935, 20554061
- 1-oleoyl-sn-glycerol 3-phosphate + H2O => 1-oleoyl-sn-glycerol + phosphate (EC 3.1.3.106; RXN-19707)
   enzyme: 1-oleoyl-sn-glycerol 3-phosphate phosphatase, encoded by PHM8 (YER037W); cofactors: Mg2+; Km 1-oleoyl-sn-glycerol 3-phosphate 34 µM; evidence: experimental, PMID 18234677
- isobutyl acetate + H2O => isobutanol + acetate + H+ (EC 3.1.1.112; RXN-19386)
   enzyme: isobut acetate esterase, encoded by IAH1 (YOR126C); Km isobutyl acetate 15300 µM; evidence: experimental, PMID 10855721
- 3-methylbutyl acetate + H2O => 3-methylbutanol + acetate + H+ (EC 3.1.1.112; RXN-19385)
   enzyme: isoamyl acetate esterase, encoded by IAH1 (YOR126C); Km 3-methylbutyl acetate 40300 µM; evidence: experimental, PMID 10855721
- a 2-lysophosphatidylethanolamine + H2O => a carboxylate + sn-glycero-3-phosphoethanolamine + H+ (EC 3.1.1.5; RXN-19312)
   enzyme: lysophospholipase, encoded by PLB3 (YOL011W), PLB1 (YMR008C), PLB2 (YMR006C), NTE1 (YML059C)
- a RNA-DNA hybrid + n H2O => DNA + n nucleoside 5'-monophosphate (EC 3.1.26.4; 3.1.26.4-RXN)
   enzyme: RNase H, encoded by RNH70 (YGR276C)
- DNA combined with exogenous DNA to form a recombinational junction + H2O => resolution of recombinational junction formation of two intact strands (EC 3.1.21.10; 3.1.22.4-RXN)
   enzyme: crossover junction endodeoxyribonuclease, encoded by YEN1 (YER041W)
   enzyme: TOPoisomerase, gene not recorded (protein CPX-1071)
   enzyme: Cruciform Cutting Endonuclease, encoded by CCE1 (YKL011C)
- a 2-acyl-1-alkyl-sn-glycerol 3-phosphate + H2O => a 2-acyl-1-alkyl-sn-glycerol + phosphate (EC 3.1.3.4; RXN-17730)
   enzyme: bifunctional diacylglycerol diphosphate phosphatase/phosphatidate phosphatase, encoded by DPP1 (YDR284C)
   enzyme: phosphatidate phosphatase, encoded by APP1 (YNL094W)
- 1-[18-hydroxyoeoyl]-2-[18-hydroxy-lioleoyl]-sn-glycerol 3-phosphate + H2O <=> 1-[18-hydroxyoeoyl]-2-[18-hydroxy-linoleoyl]-sn-glycerol + phosphate (EC 3.1.3.4; RXN-16121)
   enzyme: bifunctional diacylglycerol diphosphate phosphatase/phosphatidate phosphatase, encoded by DPP1 (YDR284C)
   enzyme: phosphatidate phosphatase, encoded by APP1 (YNL094W)
- 1-stearoyl-2-palmitoyl-sn-glycerol 3-phosphate + H2O <=> 1-stearoyl-2-palmitoyl-glycerol + phosphate (EC 3.1.3.4; RXN-16030)
   enzyme: bifunctional diacylglycerol diphosphate phosphatase/phosphatidate phosphatase, encoded by DPP1 (YDR284C)
   enzyme: phosphatidate phosphatase, encoded by APP1 (YNL094W)
- sn-glycerol 3-phosphate + H2O => glycerol + phosphate (EC 3.1.3.21; RXN-14965)
   enzyme: glycerol-1-phosphatase, encoded by GPP1 (YIL053W), GPP2 (YER062C)
- sn-glycerol 1-phosphate + H2O => glycerol + phosphate (EC 3.1.3.21; RXN-14964)
   enzyme: glycerol-1-phosphatase, encoded by GPP1 (YIL053W), GPP2 (YER062C)
